Transcription factor: hth (homothorax)
Species: Drosophila melanogaster
Database: DroID transcription factor to gene interactions

Targets from REDfly-18-JAN-11 (5):
CycE, Dll, lab, rho, ss
